MNXR161099: Phospholipid: diacylglycerol acyltransferase (20:5(5Z,8Z,11Z,14Z,17Z)/20:5(5Z,8Z,11Z,14Z,17Z)/20:4(5Z,8Z,11Z,14Z))

Reaction: 1,2-Diacyl-sn-glycerol(20:5(5Z,8Z,11Z,14Z,17Z)/20:5(5Z,8Z,11Z,14Z,17Z)) + Phosphatidylethanolamine(14:0/20:4(5Z,8Z,11Z,14Z)) = Triacylglycerol (20:5(5Z,8Z,11Z,14Z,17Z)/20:5(5Z,8Z,11Z,14Z,17Z)/20:4(5Z,8Z,11Z,14Z)) + 1-tetradecanoyl-sn-glycero-3-phosphoethanolamine
Not balanced or not checked.
Compounds:
- 1,2-Diacyl-sn-glycerol(20:5(5Z,8Z,11Z,14Z,17Z)/20:5(5Z,8Z,11Z,14Z,17Z)) (MNXM1091561; biggM:12dgr205n3)
- Phosphatidylethanolamine(14:0/20:4(5Z,8Z,11Z,14Z)) (MNXM1093842; biggM:pe140204n6)
- Triacylglycerol (20:5(5Z,8Z,11Z,14Z,17Z)/20:5(5Z,8Z,11Z,14Z,17Z)/20:4(5Z,8Z,11Z,14Z)) (MNXM1094231; biggM:tag205n3205n3204n6)
- 1-tetradecanoyl-sn-glycero-3-phosphoethanolamine (MNXM1369092; chebi:84299), C19H40NO7P, charge 0, SMILES CCCCCCCCCCCCCC(=O)OC[C@@H](O)COP(=O)([O-])OCC[NH3+]

The same reaction in each source database:
- BiGG PLDAGAT_EPA_EPA_ARA_PE_9_c (Phospholipid: diacylglycerol acyltransferase (20:5(5Z,8Z,11Z,14Z,17Z)/20:5(5Z,8Z,11Z,14Z,17Z)/20:4(5Z,8Z,11Z,14Z))): 1-Acyl-sn-glycero-3-phosphoethanolamine (n-C14:0) + Triacylglycerol (20:5(5Z,8Z,11Z,14Z,17Z)/20:5(5Z,8Z,11Z,14Z,17Z)/20:4(5Z,8Z,11Z,14Z)) = 1,2-Diacyl-sn-glycerol(20:5(5Z,8Z,11Z,14Z,17Z)/20:5(5Z,8Z,11Z,14Z,17Z)) + Phosphatidylethanolamine(14:0/20:4(5Z,8Z,11Z,14Z))
